MNXR136024: fatty-acyl-ACP synthase (n-C14:0ACP), mitochondrial

Reaction: CO2 + 2 NADP(+) + myristoyl-[acyl-carrier protein] + ACP + H2O = Dodecanoyl-ACP + Malonyl-acyl-carrierprotein- + 2 NADPH
Not balanced or not checked.
Compounds:
- CO2 (MNXM13; chebi:16526), CO2, charge 0, SMILES O=C=O
- NADP(+) (MNXM5; chebi:58349), C21H25N7O17P3, charge -3, SMILES NC(=O)C1=CC=C[N+]([C@@H]2O[C@H](COP(=O)([O-])OP(=O)([O-])OC[C@H]3O[C@@H](N4C=NC5=C4N=CN=C5N)[C@H](OP(=O)([O-])[O-])[C@@H]3O)[C@@H](O)[C@H]2O)=C1
- myristoyl-[acyl-carrier protein] (MNXM728548; chebi:50651), C14H27OS*, charge 0, SMILES [*]SC(=O)CCCCCCCCCCCCC
- ACP (MNXM740696; seedM:cpd11493)
- H2O (WATER; mnx:WATER), H2O, charge 0, SMILES [H]O[H]
- Dodecanoyl-ACP (MNXM726235; seedM:cpd11468)
- Malonyl-acyl-carrierprotein- (MNXM731940; seedM:cpd11492)
- NADPH (MNXM738702; chebi:57783), C21H26N7O17P3, charge -4, SMILES NC(=O)C1=CN([C@@H]2O[C@H](COP(=O)([O-])OP(=O)([O-])OC[C@H]3O[C@@H](N4C=NC5=C4N=CN=C5N)[C@H](OP(=O)([O-])[O-])[C@@H]3O)[C@@H](O)[C@H]2O)C=CC1

The same reaction in each source database:
- ModelSEED rxn09436 (fatty-acyl-ACP synthase (n-C14:0ACP), mitochondrial; FAS140ACPm; fatty-acyl-ACP synthase (n-C14:0ACP)): 2 NADPH + 2 H+ + Dodecanoyl-ACP + Malonyl-acyl-carrierprotein- = H2O + 2 NADP + CO2 + Myristoyl-ACP + ACP
